Transcription factor: TFAP2B (transcription factor AP-2 beta)
Species: Homo sapiens
Database: TRRUST v2
Content: regulatory links found by sentence-based text mining and checked by hand

Activated targets (2):
- CRYAB (crystallin alpha B): PMID 21556774
- PTGDS (prostaglandin D2 synthase): PMID 15743775

Repressed targets (1):
- ADIPOQ (adiponectin, C1Q and collagen domain containing): PMID 19325541

Targets, direction not stated (2):
- DRD1 (dopamine receptor D1): PMID 10640692
- ERBB2 (erb-b2 receptor tyrosine kinase 2): PMID 10645007
